# (1S,2R)-Naphthalene 1,2-oxide <=> 2-Naphthol
KEGG reaction R07012

## Equation
(1S,2R)-Naphthalene 1,2-oxide <=> 2-Naphthol

## Compounds
2-Naphthol (C11713, C10H8O)
(1S,2R)-Naphthalene 1,2-oxide (C14787, C10H8O)

## Substrate-product pairs
2-Naphthol / (1S,2R)-Naphthalene 1,2-oxide (RC01744)

## Pathways
Metabolism of xenobiotics by cytochrome P450 (map00980)

## Comment
spontaneous
